Relations of Homo sapiens SNHG31 in Comparative Toxicogenomics Database, through Pathway Commons

SNHG31 is affected by O-methyleugenol [PMID 32234424].